# Glycerol-3-phosphate dehydrogenase [NAD+], cytoplasmic (gene GPD1, UniProt Q5EA88, BMDBP00931) (part 42 of 47)

Organism: Bos taurus

## Pathways
De Novo Triacylglycerol Biosynthesis TG(8:0/a-15:0/i-15:0) (SMP0110238); De Novo Triacylglycerol Biosynthesis TG(8:0/a-15:0/i-16:0) (SMP0110239); De Novo Triacylglycerol Biosynthesis TG(8:0/a-15:0/i-17:0) (SMP0110240); De Novo Triacylglycerol Biosynthesis TG(8:0/a-15:0/i-18:0) (SMP0110241); De Novo Triacylglycerol Biosynthesis TG(8:0/a-15:0/i-19:0) (SMP0110242); De Novo Triacylglycerol Biosynthesis TG(8:0/a-15:0/i-20:0) (SMP0110243); De Novo Triacylglycerol Biosynthesis TG(8:0/a-15:0/i-21:0) (SMP0110244); De Novo Triacylglycerol Biosynthesis TG(8:0/a-15:0/i-22:0) (SMP0110245); De Novo Triacylglycerol Biosynthesis TG(8:0/a-15:0/i-24:0) (SMP0110246); De Novo Triacylglycerol Biosynthesis TG(8:0/a-17:0/a-17:0) (SMP0110247); De Novo Triacylglycerol Biosynthesis TG(8:0/a-17:0/a-21:0) (SMP0110248); De Novo Triacylglycerol Biosynthesis TG(8:0/a-17:0/a-25:0) (SMP0110249); De Novo Triacylglycerol Biosynthesis TG(8:0/a-17:0/i-12:0) (SMP0110250); De Novo Triacylglycerol Biosynthesis TG(8:0/a-17:0/i-13:0) (SMP0110251); De Novo Triacylglycerol Biosynthesis TG(8:0/a-17:0/i-14:0) (SMP0110252); De Novo Triacylglycerol Biosynthesis TG(8:0/a-17:0/i-15:0) (SMP0110253); De Novo Triacylglycerol Biosynthesis TG(8:0/a-17:0/i-16:0) (SMP0110254); De Novo Triacylglycerol Biosynthesis TG(8:0/a-17:0/i-17:0) (SMP0110255); De Novo Triacylglycerol Biosynthesis TG(8:0/a-17:0/i-18:0) (SMP0110256); De Novo Triacylglycerol Biosynthesis TG(8:0/a-17:0/i-19:0) (SMP0110257); De Novo Triacylglycerol Biosynthesis TG(8:0/a-17:0/i-20:0) (SMP0110258); De Novo Triacylglycerol Biosynthesis TG(8:0/a-17:0/i-21:0) (SMP0110259); De Novo Triacylglycerol Biosynthesis TG(8:0/a-17:0/i-22:0) (SMP0110260); De Novo Triacylglycerol Biosynthesis TG(8:0/a-17:0/i-24:0) (SMP0110261); De Novo Triacylglycerol Biosynthesis TG(8:0/a-21:0/a-21:0) (SMP0110262); De Novo Triacylglycerol Biosynthesis TG(8:0/a-21:0/a-25:0) (SMP0110263); De Novo Triacylglycerol Biosynthesis TG(8:0/a-21:0/i-12:0) (SMP0110264); De Novo Triacylglycerol Biosynthesis TG(8:0/a-21:0/i-13:0) (SMP0110265); De Novo Triacylglycerol Biosynthesis TG(8:0/a-21:0/i-14:0) (SMP0110266); De Novo Triacylglycerol Biosynthesis TG(8:0/a-21:0/i-15:0) (SMP0110267); De Novo Triacylglycerol Biosynthesis TG(8:0/a-21:0/i-16:0) (SMP0110268); De Novo Triacylglycerol Biosynthesis TG(8:0/a-21:0/i-17:0) (SMP0110269); De Novo Triacylglycerol Biosynthesis TG(8:0/a-21:0/i-18:0) (SMP0110270); De Novo Triacylglycerol Biosynthesis TG(8:0/a-21:0/i-19:0) (SMP0110271); De Novo Triacylglycerol Biosynthesis TG(8:0/a-21:0/i-20:0) (SMP0110272); De Novo Triacylglycerol Biosynthesis TG(8:0/a-21:0/i-21:0) (SMP0110273); De Novo Triacylglycerol Biosynthesis TG(8:0/a-21:0/i-22:0) (SMP0110274); De Novo Triacylglycerol Biosynthesis TG(8:0/a-21:0/i-24:0) (SMP0110275); De Novo Triacylglycerol Biosynthesis TG(8:0/a-25:0/a-25:0) (SMP0110276); De Novo Triacylglycerol Biosynthesis TG(8:0/a-25:0/i-12:0) (SMP0110277); De Novo Triacylglycerol Biosynthesis TG(8:0/a-25:0/i-13:0) (SMP0110278); De Novo Triacylglycerol Biosynthesis TG(8:0/a-25:0/i-14:0) (SMP0110279); De Novo Triacylglycerol Biosynthesis TG(8:0/a-25:0/i-15:0) (SMP0110280); De Novo Triacylglycerol Biosynthesis TG(8:0/a-25:0/i-16:0) (SMP0110281); De Novo Triacylglycerol Biosynthesis TG(8:0/a-25:0/i-17:0) (SMP0110282); De Novo Triacylglycerol Biosynthesis TG(8:0/a-25:0/i-18:0) (SMP0110283); De Novo Triacylglycerol Biosynthesis TG(8:0/a-25:0/i-19:0) (SMP0110284); De Novo Triacylglycerol Biosynthesis TG(8:0/a-25:0/i-20:0) (SMP0110285); De Novo Triacylglycerol Biosynthesis TG(8:0/a-25:0/i-21:0) (SMP0110286); De Novo Triacylglycerol Biosynthesis TG(8:0/a-25:0/i-22:0) (SMP0110287); De Novo Triacylglycerol Biosynthesis TG(8:0/a-25:0/i-24:0) (SMP0110288); De Novo Triacylglycerol Biosynthesis TG(8:0/i-12:0/i-12:0) (SMP0110289); De Novo Triacylglycerol Biosynthesis TG(8:0/i-12:0/i-13:0) (SMP0110290); De Novo Triacylglycerol Biosynthesis TG(8:0/i-12:0/i-14:0) (SMP0110291); De Novo Triacylglycerol Biosynthesis TG(8:0/i-12:0/i-15:0) (SMP0110292); De Novo Triacylglycerol Biosynthesis TG(8:0/i-12:0/i-16:0) (SMP0110293); De Novo Triacylglycerol Biosynthesis TG(8:0/i-12:0/i-17:0) (SMP0110294); De Novo Triacylglycerol Biosynthesis TG(8:0/i-12:0/i-18:0) (SMP0110295); De Novo Triacylglycerol Biosynthesis TG(8:0/i-12:0/i-19:0) (SMP0110296); De Novo Triacylglycerol Biosynthesis TG(8:0/i-12:0/i-20:0) (SMP0110297); De Novo Triacylglycerol Biosynthesis TG(8:0/i-12:0/i-21:0) (SMP0110298); De Novo Triacylglycerol Biosynthesis TG(8:0/i-12:0/i-22:0) (SMP0110299); De Novo Triacylglycerol Biosynthesis TG(8:0/i-12:0/i-24:0) (SMP0110300); De Novo Triacylglycerol Biosynthesis TG(8:0/i-13:0/i-13:0) (SMP0110301); De Novo Triacylglycerol Biosynthesis TG(8:0/i-13:0/i-14:0) (SMP0110302); De Novo Triacylglycerol Biosynthesis TG(8:0/i-13:0/i-15:0) (SMP0110303); De Novo Triacylglycerol Biosynthesis TG(8:0/i-13:0/i-16:0) (SMP0110304); De Novo Triacylglycerol Biosynthesis TG(8:0/i-13:0/i-17:0) (SMP0110305); De Novo Triacylglycerol Biosynthesis TG(8:0/i-13:0/i-18:0) (SMP0110306); De Novo Triacylglycerol Biosynthesis TG(8:0/i-13:0/i-19:0) (SMP0110307); De Novo Triacylglycerol Biosynthesis TG(8:0/i-13:0/i-20:0) (SMP0110308); De Novo Triacylglycerol Biosynthesis TG(8:0/i-13:0/i-21:0) (SMP0110309); De Novo Triacylglycerol Biosynthesis TG(8:0/i-13:0/i-22:0) (SMP0110310); De Novo Triacylglycerol Biosynthesis TG(8:0/i-13:0/i-24:0) (SMP0110311); De Novo Triacylglycerol Biosynthesis TG(8:0/i-14:0/i-14:0) (SMP0110312); De Novo Triacylglycerol Biosynthesis TG(8:0/i-14:0/i-15:0) (SMP0110313); De Novo Triacylglycerol Biosynthesis TG(8:0/i-14:0/i-16:0) (SMP0110314); De Novo Triacylglycerol Biosynthesis TG(8:0/i-14:0/i-17:0) (SMP0110315); De Novo Triacylglycerol Biosynthesis TG(8:0/i-14:0/i-18:0) (SMP0110316); De Novo Triacylglycerol Biosynthesis TG(8:0/i-14:0/i-19:0) (SMP0110317); De Novo Triacylglycerol Biosynthesis TG(8:0/i-14:0/i-20:0) (SMP0110318); De Novo Triacylglycerol Biosynthesis TG(8:0/i-14:0/i-21:0) (SMP0110319); De Novo Triacylglycerol Biosynthesis TG(8:0/i-14:0/i-22:0) (SMP0110320); De Novo Triacylglycerol Biosynthesis TG(8:0/i-14:0/i-24:0) (SMP0110321); De Novo Triacylglycerol Biosynthesis TG(8:0/i-15:0/i-15:0) (SMP0110322); De Novo Triacylglycerol Biosynthesis TG(8:0/i-15:0/i-16:0) (SMP0110323); De Novo Triacylglycerol Biosynthesis TG(8:0/i-15:0/i-17:0) (SMP0110324); De Novo Triacylglycerol Biosynthesis TG(8:0/i-15:0/i-18:0) (SMP0110325); De Novo Triacylglycerol Biosynthesis TG(8:0/i-15:0/i-19:0) (SMP0110326); De Novo Triacylglycerol Biosynthesis TG(8:0/i-15:0/i-20:0) (SMP0110327); De Novo Triacylglycerol Biosynthesis TG(8:0/i-15:0/i-21:0) (SMP0110328); De Novo Triacylglycerol Biosynthesis TG(8:0/i-15:0/i-22:0) (SMP0110329); De Novo Triacylglycerol Biosynthesis TG(8:0/i-15:0/i-24:0) (SMP0110330); De Novo Triacylglycerol Biosynthesis TG(8:0/i-16:0/i-16:0) (SMP0110331); De Novo Triacylglycerol Biosynthesis TG(8:0/i-16:0/i-17:0) (SMP0110332); De Novo Triacylglycerol Biosynthesis TG(8:0/i-16:0/i-18:0) (SMP0110333); De Novo Triacylglycerol Biosynthesis TG(8:0/i-16:0/i-19:0) (SMP0110334); De Novo Triacylglycerol Biosynthesis TG(8:0/i-16:0/i-20:0) (SMP0110335); De Novo Triacylglycerol Biosynthesis TG(8:0/i-16:0/i-21:0) (SMP0110336); De Novo Triacylglycerol Biosynthesis TG(8:0/i-16:0/i-22:0) (SMP0110337); De Novo Triacylglycerol Biosynthesis TG(8:0/i-16:0/i-24:0) (SMP0110338); De Novo Triacylglycerol Biosynthesis TG(8:0/i-17:0/i-17:0) (SMP0110339); De Novo Triacylglycerol Biosynthesis TG(8:0/i-17:0/i-18:0) (SMP0110340); De Novo Triacylglycerol Biosynthesis TG(8:0/i-17:0/i-19:0) (SMP0110341); De Novo Triacylglycerol Biosynthesis TG(8:0/i-17:0/i-20:0) (SMP0110342); De Novo Triacylglycerol Biosynthesis TG(8:0/i-17:0/i-21:0) (SMP0110343); De Novo Triacylglycerol Biosynthesis TG(8:0/i-17:0/i-22:0) (SMP0110344); De Novo Triacylglycerol Biosynthesis TG(8:0/i-17:0/i-24:0) (SMP0110345); De Novo Triacylglycerol Biosynthesis TG(8:0/i-18:0/i-18:0) (SMP0110346); De Novo Triacylglycerol Biosynthesis TG(8:0/i-18:0/i-19:0) (SMP0110347); De Novo Triacylglycerol Biosynthesis TG(8:0/i-18:0/i-20:0) (SMP0110348); De Novo Triacylglycerol Biosynthesis TG(8:0/i-18:0/i-21:0) (SMP0110349); De Novo Triacylglycerol Biosynthesis TG(8:0/i-18:0/i-22:0) (SMP0110350); De Novo Triacylglycerol Biosynthesis TG(8:0/i-18:0/i-24:0) (SMP0110351); De Novo Triacylglycerol Biosynthesis TG(8:0/i-19:0/i-19:0) (SMP0110352); De Novo Triacylglycerol Biosynthesis TG(8:0/i-19:0/i-20:0) (SMP0110353); De Novo Triacylglycerol Biosynthesis TG(8:0/i-19:0/i-21:0) (SMP0110354); De Novo Triacylglycerol Biosynthesis TG(8:0/i-19:0/i-22:0) (SMP0110355); De Novo Triacylglycerol Biosynthesis TG(8:0/i-19:0/i-24:0) (SMP0110356); De Novo Triacylglycerol Biosynthesis TG(8:0/i-20:0/i-20:0) (SMP0110357); De Novo Triacylglycerol Biosynthesis TG(8:0/i-20:0/i-21:0) (SMP0110358); De Novo Triacylglycerol Biosynthesis TG(8:0/i-20:0/i-22:0) (SMP0110359); De Novo Triacylglycerol Biosynthesis TG(8:0/i-20:0/i-24:0) (SMP0110360); De Novo Triacylglycerol Biosynthesis TG(8:0/i-21:0/i-21:0) (SMP0110361); De Novo Triacylglycerol Biosynthesis TG(8:0/i-21:0/i-22:0) (SMP0110362); De Novo Triacylglycerol Biosynthesis TG(8:0/i-21:0/i-24:0) (SMP0110363); De Novo Triacylglycerol Biosynthesis TG(8:0/i-22:0/i-22:0) (SMP0110364); De Novo Triacylglycerol Biosynthesis TG(8:0/i-22:0/i-24:0) (SMP0110365); De Novo Triacylglycerol Biosynthesis TG(8:0/i-24:0/i-24:0) (SMP0110366); De Novo Triacylglycerol Biosynthesis TG(a-21:0/12:0/12:0) (SMP0110367); De Novo Triacylglycerol Biosynthesis TG(a-21:0/12:0/13:0) (SMP0110368); De Novo Triacylglycerol Biosynthesis TG(a-21:0/12:0/14:0) (SMP0110369); De Novo Triacylglycerol Biosynthesis TG(a-21:0/12:0/15:0) (SMP0110370); De Novo Triacylglycerol Biosynthesis TG(a-21:0/12:0/16:0) (SMP0110371); De Novo Triacylglycerol Biosynthesis TG(a-21:0/12:0/17:0) (SMP0110372); De Novo Triacylglycerol Biosynthesis TG(a-21:0/12:0/18:0) (SMP0110373); De Novo Triacylglycerol Biosynthesis TG(a-21:0/12:0/a-13:0) (SMP0110374); De Novo Triacylglycerol Biosynthesis TG(a-21:0/12:0/a-15:0) (SMP0110375); De Novo Triacylglycerol Biosynthesis TG(a-21:0/12:0/a-17:0) (SMP0110376); De Novo Triacylglycerol Biosynthesis TG(a-21:0/12:0/a-25:0) (SMP0110377); De Novo Triacylglycerol Biosynthesis TG(a-21:0/12:0/i-12:0) (SMP0110378); De Novo Triacylglycerol Biosynthesis TG(a-21:0/12:0/i-13:0) (SMP0110379); De Novo Triacylglycerol Biosynthesis TG(a-21:0/12:0/i-14:0) (SMP0110380); De Novo Triacylglycerol Biosynthesis TG(a-21:0/12:0/i-15:0) (SMP0110381); De Novo Triacylglycerol Biosynthesis TG(a-21:0/12:0/i-16:0) (SMP0110382); De Novo Triacylglycerol Biosynthesis TG(a-21:0/12:0/i-17:0) (SMP0110383); De Novo Triacylglycerol Biosynthesis TG(a-21:0/12:0/i-18:0) (SMP0110384); De Novo Triacylglycerol Biosynthesis TG(a-21:0/12:0/i-19:0) (SMP0110385); De Novo Triacylglycerol Biosynthesis TG(a-21:0/12:0/i-20:0) (SMP0110386); De Novo Triacylglycerol Biosynthesis TG(a-21:0/12:0/i-21:0) (SMP0110387); De Novo Triacylglycerol Biosynthesis TG(a-21:0/12:0/i-22:0) (SMP0110388); De Novo Triacylglycerol Biosynthesis TG(a-21:0/12:0/i-24:0) (SMP0110389); De Novo Triacylglycerol Biosynthesis TG(a-21:0/13:0/13:0) (SMP0110390); De Novo Triacylglycerol Biosynthesis TG(a-21:0/13:0/14:0) (SMP0110391); De Novo Triacylglycerol Biosynthesis TG(a-21:0/13:0/15:0) (SMP0110392); De Novo Triacylglycerol Biosynthesis TG(a-21:0/13:0/16:0) (SMP0110393); De Novo Triacylglycerol Biosynthesis TG(a-21:0/13:0/17:0) (SMP0110394); De Novo Triacylglycerol Biosynthesis TG(a-21:0/13:0/18:0) (SMP0110395); De Novo Triacylglycerol Biosynthesis TG(a-21:0/13:0/a-13:0) (SMP0110396); De Novo Triacylglycerol Biosynthesis TG(a-21:0/13:0/a-15:0) (SMP0110397); De Novo Triacylglycerol Biosynthesis TG(a-21:0/13:0/a-17:0) (SMP0110398); De Novo Triacylglycerol Biosynthesis TG(a-21:0/13:0/a-25:0) (SMP0110399); De Novo Triacylglycerol Biosynthesis TG(a-21:0/13:0/i-12:0) (SMP0110400); De Novo Triacylglycerol Biosynthesis TG(a-21:0/13:0/i-13:0) (SMP0110401); De Novo Triacylglycerol Biosynthesis TG(a-21:0/13:0/i-14:0) (SMP0110402); De Novo Triacylglycerol Biosynthesis TG(a-21:0/13:0/i-15:0) (SMP0110403); De Novo Triacylglycerol Biosynthesis TG(a-21:0/13:0/i-16:0) (SMP0110404); De Novo Triacylglycerol Biosynthesis TG(a-21:0/13:0/i-17:0) (SMP0110405); De Novo Triacylglycerol Biosynthesis TG(a-21:0/13:0/i-18:0) (SMP0110406); De Novo Triacylglycerol Biosynthesis TG(a-21:0/13:0/i-19:0) (SMP0110407); De Novo Triacylglycerol Biosynthesis TG(a-21:0/13:0/i-20:0) (SMP0110408); De Novo Triacylglycerol Biosynthesis TG(a-21:0/13:0/i-21:0) (SMP0110409); De Novo Triacylglycerol Biosynthesis TG(a-21:0/13:0/i-22:0) (SMP0110410); De Novo Triacylglycerol Biosynthesis TG(a-21:0/13:0/i-24:0) (SMP0110411); De Novo Triacylglycerol Biosynthesis TG(a-21:0/14:0/14:0) (SMP0110412); De Novo Triacylglycerol Biosynthesis TG(a-21:0/14:0/15:0) (SMP0110413); De Novo Triacylglycerol Biosynthesis TG(a-21:0/14:0/16:0) (SMP0110414); De Novo Triacylglycerol Biosynthesis TG(a-21:0/14:0/17:0) (SMP0110415); De Novo Triacylglycerol Biosynthesis TG(a-21:0/14:0/18:0) (SMP0110416); De Novo Triacylglycerol Biosynthesis TG(a-21:0/14:0/a-13:0) (SMP0110417); De Novo Triacylglycerol Biosynthesis TG(a-21:0/14:0/a-15:0) (SMP0110418); De Novo Triacylglycerol Biosynthesis TG(a-21:0/14:0/a-17:0) (SMP0110419); De Novo Triacylglycerol Biosynthesis TG(a-21:0/14:0/a-25:0) (SMP0110420); De Novo Triacylglycerol Biosynthesis TG(a-21:0/14:0/i-12:0) (SMP0110421); De Novo Triacylglycerol Biosynthesis TG(a-21:0/14:0/i-13:0) (SMP0110422); De Novo Triacylglycerol Biosynthesis TG(a-21:0/14:0/i-14:0) (SMP0110423); De Novo Triacylglycerol Biosynthesis TG(a-21:0/14:0/i-15:0) (SMP0110424); De Novo Triacylglycerol Biosynthesis TG(a-21:0/14:0/i-16:0) (SMP0110425); De Novo Triacylglycerol Biosynthesis TG(a-21:0/14:0/i-17:0) (SMP0110426); De Novo Triacylglycerol Biosynthesis TG(a-21:0/14:0/i-18:0) (SMP0110427); De Novo Triacylglycerol Biosynthesis TG(a-21:0/14:0/i-19:0) (SMP0110428); De Novo Triacylglycerol Biosynthesis TG(a-21:0/14:0/i-20:0) (SMP0110429); De Novo Triacylglycerol Biosynthesis TG(a-21:0/14:0/i-21:0) (SMP0110430); De Novo Triacylglycerol Biosynthesis TG(a-21:0/14:0/i-22:0) (SMP0110431); De Novo Triacylglycerol Biosynthesis TG(a-21:0/14:0/i-24:0) (SMP0110432); De Novo Triacylglycerol Biosynthesis TG(a-21:0/15:0/15:0) (SMP0110433); De Novo Triacylglycerol Biosynthesis TG(a-21:0/15:0/16:0) (SMP0110434); De Novo Triacylglycerol Biosynthesis TG(a-21:0/15:0/17:0) (SMP0110435); De Novo Triacylglycerol Biosynthesis TG(a-21:0/15:0/18:0) (SMP0110436); De Novo Triacylglycerol Biosynthesis TG(a-21:0/15:0/a-13:0) (SMP0110437); De Novo Triacylglycerol Biosynthesis TG(a-21:0/15:0/a-15:0) (SMP0110438); De Novo Triacylglycerol Biosynthesis TG(a-21:0/15:0/a-17:0) (SMP0110439); De Novo Triacylglycerol Biosynthesis TG(a-21:0/15:0/a-25:0) (SMP0110440); De Novo Triacylglycerol Biosynthesis TG(a-21:0/15:0/i-12:0) (SMP0110441); De Novo Triacylglycerol Biosynthesis TG(a-21:0/15:0/i-13:0) (SMP0110442); De Novo Triacylglycerol Biosynthesis TG(a-21:0/15:0/i-14:0) (SMP0110443); De Novo Triacylglycerol Biosynthesis TG(a-21:0/15:0/i-15:0) (SMP0110444); De Novo Triacylglycerol Biosynthesis TG(a-21:0/15:0/i-16:0) (SMP0110445); De Novo Triacylglycerol Biosynthesis TG(a-21:0/15:0/i-17:0) (SMP0110446); De Novo Triacylglycerol Biosynthesis TG(a-21:0/15:0/i-18:0) (SMP0110447); De Novo Triacylglycerol Biosynthesis TG(a-21:0/15:0/i-19:0) (SMP0110448); De Novo Triacylglycerol Biosynthesis TG(a-21:0/15:0/i-20:0) (SMP0110449); De Novo Triacylglycerol Biosynthesis TG(a-21:0/15:0/i-21:0) (SMP0110450); De Novo Triacylglycerol Biosynthesis TG(a-21:0/15:0/i-22:0) (SMP0110451); De Novo Triacylglycerol Biosynthesis TG(a-21:0/15:0/i-24:0) (SMP0110452); De Novo Triacylglycerol Biosynthesis TG(a-21:0/16:0/16:0) (SMP0110453); De Novo Triacylglycerol Biosynthesis TG(a-21:0/16:0/17:0) (SMP0110454); De Novo Triacylglycerol Biosynthesis TG(a-21:0/16:0/18:0) (SMP0110455); De Novo Triacylglycerol Biosynthesis TG(a-21:0/16:0/a-13:0) (SMP0110456); De Novo Triacylglycerol Biosynthesis TG(a-21:0/16:0/a-15:0) (SMP0110457); De Novo Triacylglycerol Biosynthesis TG(a-21:0/16:0/a-17:0) (SMP0110458); De Novo Triacylglycerol Biosynthesis TG(a-21:0/16:0/a-25:0) (SMP0110459); De Novo Triacylglycerol Biosynthesis TG(a-21:0/16:0/i-12:0) (SMP0110460); De Novo Triacylglycerol Biosynthesis TG(a-21:0/16:0/i-13:0) (SMP0110461); De Novo Triacylglycerol Biosynthesis TG(a-21:0/16:0/i-14:0) (SMP0110462); De Novo Triacylglycerol Biosynthesis TG(a-21:0/16:0/i-15:0) (SMP0110463); De Novo Triacylglycerol Biosynthesis TG(a-21:0/16:0/i-16:0) (SMP0110464); De Novo Triacylglycerol Biosynthesis TG(a-21:0/16:0/i-17:0) (SMP0110465); De Novo Triacylglycerol Biosynthesis TG(a-21:0/16:0/i-18:0) (SMP0110466); De Novo Triacylglycerol Biosynthesis TG(a-21:0/16:0/i-19:0) (SMP0110467); De Novo Triacylglycerol Biosynthesis TG(a-21:0/16:0/i-20:0) (SMP0110468); De Novo Triacylglycerol Biosynthesis TG(a-21:0/16:0/i-21:0) (SMP0110469); De Novo Triacylglycerol Biosynthesis TG(a-21:0/16:0/i-22:0) (SMP0110470); De Novo Triacylglycerol Biosynthesis TG(a-21:0/16:0/i-24:0) (SMP0110471); De Novo Triacylglycerol Biosynthesis TG(a-21:0/17:0/17:0) (SMP0110472); De Novo Triacylglycerol Biosynthesis TG(a-21:0/17:0/18:0) (SMP0110473); De Novo Triacylglycerol Biosynthesis TG(a-21:0/17:0/a-13:0) (SMP0110474); De Novo Triacylglycerol Biosynthesis TG(a-21:0/17:0/a-15:0) (SMP0110475); De Novo Triacylglycerol Biosynthesis TG(a-21:0/17:0/a-17:0) (SMP0110476); De Novo Triacylglycerol Biosynthesis TG(a-21:0/17:0/a-25:0) (SMP0110477); De Novo Triacylglycerol Biosynthesis TG(a-21:0/17:0/i-12:0) (SMP0110478); De Novo Triacylglycerol Biosynthesis TG(a-21:0/17:0/i-13:0) (SMP0110479); De Novo Triacylglycerol Biosynthesis TG(a-21:0/17:0/i-14:0) (SMP0110480); De Novo Triacylglycerol Biosynthesis TG(a-21:0/17:0/i-15:0) (SMP0110481); De Novo Triacylglycerol Biosynthesis TG(a-21:0/17:0/i-16:0) (SMP0110482); De Novo Triacylglycerol Biosynthesis TG(a-21:0/17:0/i-17:0) (SMP0110483); De Novo Triacylglycerol Biosynthesis TG(a-21:0/17:0/i-18:0) (SMP0110484); De Novo Triacylglycerol Biosynthesis TG(a-21:0/17:0/i-19:0) (SMP0110485); De Novo Triacylglycerol Biosynthesis TG(a-21:0/17:0/i-20:0) (SMP0110486); De Novo Triacylglycerol Biosynthesis TG(a-21:0/17:0/i-21:0) (SMP0110487); De Novo Triacylglycerol Biosynthesis TG(a-21:0/17:0/i-22:0) (SMP0110488); De Novo Triacylglycerol Biosynthesis TG(a-21:0/17:0/i-24:0) (SMP0110489); De Novo Triacylglycerol Biosynthesis TG(a-21:0/18:0/18:0) (SMP0110490); De Novo Triacylglycerol Biosynthesis TG(a-21:0/18:0/a-13:0) (SMP0110491); De Novo Triacylglycerol Biosynthesis TG(a-21:0/18:0/a-15:0) (SMP0110492); De Novo Triacylglycerol Biosynthesis TG(a-21:0/18:0/a-17:0) (SMP0110493); De Novo Triacylglycerol Biosynthesis TG(a-21:0/18:0/a-25:0) (SMP0110494); De Novo Triacylglycerol Biosynthesis TG(a-21:0/18:0/i-12:0) (SMP0110495); De Novo Triacylglycerol Biosynthesis TG(a-21:0/18:0/i-13:0) (SMP0110496); De Novo Triacylglycerol Biosynthesis TG(a-21:0/18:0/i-14:0) (SMP0110497); De Novo Triacylglycerol Biosynthesis TG(a-21:0/18:0/i-15:0) (SMP0110498); De Novo Triacylglycerol Biosynthesis TG(a-21:0/18:0/i-16:0) (SMP0110499); De Novo Triacylglycerol Biosynthesis TG(a-21:0/18:0/i-17:0) (SMP0110500); De Novo Triacylglycerol Biosynthesis TG(a-21:0/18:0/i-18:0) (SMP0110501); De Novo Triacylglycerol Biosynthesis TG(a-21:0/18:0/i-19:0) (SMP0110502); De Novo Triacylglycerol Biosynthesis TG(a-21:0/18:0/i-20:0) (SMP0110503); De Novo Triacylglycerol Biosynthesis TG(a-21:0/18:0/i-21:0) (SMP0110504); De Novo Triacylglycerol Biosynthesis TG(a-21:0/18:0/i-22:0) (SMP0110505); De Novo Triacylglycerol Biosynthesis TG(a-21:0/18:0/i-24:0) (SMP0110506); De Novo Triacylglycerol Biosynthesis TG(a-21:0/a-13:0/a-13:0) (SMP0110507); De Novo Triacylglycerol Biosynthesis TG(a-21:0/a-13:0/a-15:0) (SMP0110508); De Novo Triacylglycerol Biosynthesis TG(a-21:0/a-13:0/a-17:0) (SMP0110509); De Novo Triacylglycerol Biosynthesis TG(a-21:0/a-13:0/a-25:0) (SMP0110510); De Novo Triacylglycerol Biosynthesis TG(a-21:0/a-13:0/i-12:0) (SMP0110511); De Novo Triacylglycerol Biosynthesis TG(a-21:0/a-13:0/i-13:0) (SMP0110512); De Novo Triacylglycerol Biosynthesis TG(a-21:0/a-13:0/i-14:0) (SMP0110513); De Novo Triacylglycerol Biosynthesis TG(a-21:0/a-13:0/i-15:0) (SMP0110514); De Novo Triacylglycerol Biosynthesis TG(a-21:0/a-13:0/i-17:0) (SMP0110515); De Novo Triacylglycerol Biosynthesis TG(a-21:0/a-13:0/i-18:0) (SMP0110516); De Novo Triacylglycerol Biosynthesis TG(a-21:0/a-13:0/i-19:0) (SMP0110517); De Novo Triacylglycerol Biosynthesis TG(a-21:0/a-13:0/i-20:0) (SMP0110518); De Novo Triacylglycerol Biosynthesis TG(a-21:0/a-13:0/i-21:0) (SMP0110519); De Novo Triacylglycerol Biosynthesis TG(a-21:0/a-13:0/i-22:0) (SMP0110520); De Novo Triacylglycerol Biosynthesis TG(a-21:0/a-13:0/i-24:0) (SMP0110521); De Novo Triacylglycerol Biosynthesis TG(a-21:0/a-15:0/a-15:0) (SMP0110522); De Novo Triacylglycerol Biosynthesis TG(a-21:0/a-15:0/a-17:0) (SMP0110523); De Novo Triacylglycerol Biosynthesis TG(a-21:0/a-15:0/a-25:0) (SMP0110524); De Novo Triacylglycerol Biosynthesis TG(a-21:0/a-15:0/i-12:0) (SMP0110525); De Novo Triacylglycerol Biosynthesis TG(a-21:0/a-15:0/i-13:0) (SMP0110526); De Novo Triacylglycerol Biosynthesis TG(a-21:0/a-15:0/i-14:0) (SMP0110527); De Novo Triacylglycerol Biosynthesis TG(a-21:0/a-15:0/i-15:0) (SMP0110528); De Novo Triacylglycerol Biosynthesis TG(a-21:0/a-15:0/i-16:0) (SMP0110529); De Novo Triacylglycerol Biosynthesis TG(a-21:0/a-15:0/i-17:0) (SMP0110530); De Novo Triacylglycerol Biosynthesis TG(a-21:0/a-15:0/i-18:0) (SMP0110531); De Novo Triacylglycerol Biosynthesis TG(a-21:0/a-15:0/i-19:0) (SMP0110532); De Novo Triacylglycerol Biosynthesis TG(a-21:0/a-15:0/i-20:0) (SMP0110533); De Novo Triacylglycerol Biosynthesis TG(a-21:0/a-15:0/i-21:0) (SMP0110534); De Novo Triacylglycerol Biosynthesis TG(a-21:0/a-15:0/i-22:0) (SMP0110535); De Novo Triacylglycerol Biosynthesis TG(a-21:0/a-15:0/i-24:0) (SMP0110536); De Novo Triacylglycerol Biosynthesis TG(a-21:0/a-17:0/a-17:0) (SMP0110537); De Novo Triacylglycerol Biosynthesis TG(a-21:0/a-17:0/a-25:0) (SMP0110538); De Novo Triacylglycerol Biosynthesis TG(a-21:0/a-17:0/i-12:0) (SMP0110539); De Novo Triacylglycerol Biosynthesis TG(a-21:0/a-17:0/i-13:0) (SMP0110540); De Novo Triacylglycerol Biosynthesis TG(a-21:0/a-17:0/i-14:0) (SMP0110541); De Novo Triacylglycerol Biosynthesis TG(a-21:0/a-17:0/i-15:0) (SMP0110542); De Novo Triacylglycerol Biosynthesis TG(a-21:0/a-17:0/i-16:0) (SMP0110543); De Novo Triacylglycerol Biosynthesis TG(a-21:0/a-17:0/i-17:0) (SMP0110544); De Novo Triacylglycerol Biosynthesis TG(a-21:0/a-17:0/i-18:0) (SMP0110545); De Novo Triacylglycerol Biosynthesis TG(a-21:0/a-17:0/i-19:0) (SMP0110546); De Novo Triacylglycerol Biosynthesis TG(a-21:0/a-17:0/i-20:0) (SMP0110547); De Novo Triacylglycerol Biosynthesis TG(a-21:0/a-17:0/i-21:0) (SMP0110548); De Novo Triacylglycerol Biosynthesis TG(a-21:0/a-17:0/i-22:0) (SMP0110549); De Novo Triacylglycerol Biosynthesis TG(a-21:0/a-17:0/i-24:0) (SMP0110550); De Novo Triacylglycerol Biosynthesis TG(a-21:0/a-21:0/12:0) (SMP0110551); De Novo Triacylglycerol Biosynthesis TG(a-21:0/a-21:0/13:0) (SMP0110552); De Novo Triacylglycerol Biosynthesis TG(a-21:0/a-21:0/14:0) (SMP0110553); De Novo Triacylglycerol Biosynthesis TG(a-21:0/a-21:0/15:0) (SMP0110554); De Novo Triacylglycerol Biosynthesis TG(a-21:0/a-21:0/16:0) (SMP0110555); De Novo Triacylglycerol Biosynthesis TG(a-21:0/a-21:0/17:0) (SMP0110556); De Novo Triacylglycerol Biosynthesis TG(a-21:0/a-21:0/18:0) (SMP0110557)